Organism: Gloeothece citriformis (strain PCC 7424) (Cyanothece sp. (strain PCC 7424))

Sub-pathway: CTP from UDP
Step 2 of 2: CTP synthase, gene pyrG (PCC7424_2034), UniProt B7KF08, EC 6.3.4.2
  UTP + L-glutamine + ATP + H2O = CTP + L-glutamate + ADP + phosphate + 2 H(+) [RHEA:26426]
  L-glutamine + H2O = L-glutamate + NH4(+) [RHEA:15889]
  UTP + NH4(+) + ATP = CTP + ADP + phosphate + 2 H(+) [RHEA:16597]
  Regulation: Allosterically activated by GTP, when glutamine is the substrate; GTP has no effect on the reaction when ammonia is the substrate. The allosteric effector GTP functions by stabilizing the protein conformation that binds the tetrahedral intermediate(s) formed during glutamine hydrolysis. Inhibited by the product CTP, via allosteric rather than competitive inhibition.
  Function: Catalyzes the ATP-dependent amination of UTP to CTP with either L-glutamine or ammonia as the source of nitrogen. Regulates intracellular CTP levels through interactions with the four ribonucleotide triphosphates.
  Evidence for the pathway: by sequence model

Pathway: CTP biosynthesis via de novo pathway (pyrimidine metabolism) in Gloeothece citriformis (strain PCC 7424) (Cyanothece sp. (strain PCC 7424)).
